Regulon: GcvA regulon
Organism: Shewanella halifaxensis HAW-EB4
Source: RegPrecise 3
Regulator type: Transcription factor
Regulation mode: activator (repressor)
Size: 12 genes in 7 operons
Method: comparative genomics reconstruction; positions are relative to the first gene's start codon
Biological process: Glycine metabolism
Effector: Glycine
Regulator family: LysR
Regulator locus tag: Shal_3073
Regulog: GcvA - Shewanellaceae

Regulated operons:
- SO2753. Site: ATAAGATTATCTCAT at -84 (score 5.1). Genes: SO2753 (Shal_1686): Prolyl endopeptidase (EC 3.4.21.26).
- sdaA. Site: ATTAGCTTATCTAAT at -244 (score 5.3). Genes: sdaA (Shal_1608): L-serine dehydratase 1 (EC 4.3.1.17).
- sdaC-sdaA2. Site: ATTAGATTAGCTAAT at -399 (score 5.3). Genes: sdaC (Shal_0823): Serine transporter; sdaA2 (Shal_0824): L-serine dehydratase (EC 4.3.1.17).
- gcvT-gcvH-gcvP. Site: ATGAGAAAAACTAAT at -213 (score 5.4). Genes: gcvT (Shal_3375): Aminomethyltransferase (glycine cleavage system T protein) (EC 2.1.2.10); gcvH (Shal_3374): Glycine cleavage system H protein; gcvP (Shal_3373): Glycine dehydrogenase [decarboxylating] (glycine cleavage system P protein) (EC 1.4.4.2).
- gcvA-SO1534. Site: ATTAGAAAAACTAAT at -38 (score 5.6). Genes: gcvA (Shal_3073): Glycine cleavage system transcriptional activator GcvA; SO1534 (Shal_3072): Predicted hydrolase of the alpha/beta-hydrolase fold.
- kbl-tdh. Site: ATTAGTTTAGCTAAT at -147 (score 5.2). Genes: kbl (Shal_4215): 2-amino-3-ketobutyrate coenzyme A ligase (EC 2.3.1.29); tdh (Shal_4216): L-threonine 3-dehydrogenase (EC 1.1.1.103).
- SO3342. Site: ATTAGAAAATATAAT at -96 (score 5.1). Genes: SO3342 (Shal_1186): putative membrane protein.
